Activation, LXR leads to Activation, ChREBP
Key event relationship 174, AOP-Wiki
Upstream event: Activation, LXR
Downstream event: Activation, ChREBP

Part of:
- LXR activation leading to hepatic steatosis (AOP 34)
- NR1I3 (CAR) suppression leading to hepatic steatosis (AOP 58)